tie1 (ZFIN:ZDB-GENE-990415-55)
Organism: Danio rerio
Type: Gene Ontology causal activity model

Annotated activities:
- tie1 acts causally upstream of or within blood vessel development [PMID 19880500]
- tie1 acts causally upstream of or within heart development [PMID 21045210]
- tie1 acts causally upstream of or within endothelial cell-cell adhesion [PMID 19880500]
- tie1 acts causally upstream of or within vasculature development [PMID 26436659]